Propolis
Rattus norvegicus, Comparative Toxicogenomics Database, MeSH D011429

Propolis results in increased expression of mRNA:
- Pon1 (PMID 31400774)

Propolis results in increased expression of protein:
- Pon1 (PMID 31400774)

Propolis results in decreased activity of protein modified form:
- Xdh (PMID 31400774)

Propolis results in decreased expression of mRNA:
- Xdh (PMID 31400774)

Interactions in context:
- [Propolis co-treated with Chlorpyrifos co-treated with Streptozocin] results in decreased activity of ACHE protein (PMID 31400774)
- [Propolis co-treated with Chlorpyrifos] results in decreased activity of ACHE protein (PMID 31400774)
- [Propolis co-treated with Streptozocin] inhibits the reaction [Chlorpyrifos results in decreased activity of ACHE protein] (PMID 31400774)
- Propolis inhibits the reaction [Chlorpyrifos results in decreased activity of ACHE protein] (PMID 31400774)
- Propolis inhibits the reaction [[Streptozocin co-treated with Chlorpyrifos] results in decreased activity of ACHE protein] (PMID 31400774)
- Propolis inhibits the reaction [Streptozocin results in decreased activity of ACHE protein] (PMID 31400774)
- Streptozocin promotes the reaction [[Propolis co-treated with Chlorpyrifos] results in decreased activity of ACHE protein] (PMID 31400774)
- Propolis inhibits the reaction [beryllium nitrate results in decreased expression of ALB protein] (PMID 17429802)
- sodium-4,5-dihydroxy-1,3-benzene disulfonate promotes the reaction [Propolis inhibits the reaction [beryllium nitrate results in decreased expression of ALB protein]] (PMID 17429802)
- [Butylhydroxybutylnitrosamine co-treated with Propolis analog] results in increased expression of BIRC5 mRNA (PMID 26111810)
- Propolis inhibits the reaction [Doxorubicin results in increased expression of and results in increased activity of CASP3 protein] (PMID 24593989)
- [Propolis co-treated with Chlorpyrifos co-treated with Streptozocin] results in increased activity of CAT protein (PMID 31400774)
- [Propolis co-treated with Streptozocin] results in increased activity of CAT protein (PMID 31400774)
- Propolis inhibits the reaction [cobaltous chloride results in decreased activity of CAT protein] (PMID 21507616)
- Propolis inhibits the reaction [[Streptozocin co-treated with Chlorpyrifos] results in increased activity of CAT protein] (PMID 31400774)
- Propolis inhibits the reaction [Streptozocin results in increased activity of CAT protein] (PMID 31400774)
- [Butylhydroxybutylnitrosamine co-treated with Propolis analog] results in increased expression of CCND1 mRNA (PMID 26111810)
- Propolis inhibits the reaction [Carbon Tetrachloride results in decreased activity of CYP2E1 protein] (PMID 17410408)
- Propolis inhibits the reaction [Doxorubicin results in increased expression of and results in increased activity of FASLG protein] (PMID 24593989)
- Propolis inhibits the reaction [Doxorubicin results in decreased expression of FSHB protein] (PMID 24593989)
- Propolis inhibits the reaction [beryllium nitrate results in increased activity of GPT protein] (PMID 17429802)
- sodium-4,5-dihydroxy-1,3-benzene disulfonate promotes the reaction [Propolis inhibits the reaction [beryllium nitrate results in increased activity of GPT protein]] (PMID 17429802)
- Propolis inhibits the reaction [Doxorubicin results in decreased activity of HSD17B3 protein] (PMID 24593989)
- Propolis inhibits the reaction [Doxorubicin results in decreased expression of HSD17B3 mRNA] (PMID 24593989)
- Propolis inhibits the reaction [Doxorubicin results in decreased expression of IL4 protein] (PMID 24593989)
- [Propolis co-treated with Streptozocin co-treated with Chlorpyrifos] results in increased secretion of IL6 protein (PMID 31400774)
- [Propolis co-treated with Streptozocin] results in increased secretion of IL6 protein (PMID 31400774)
- Propolis inhibits the reaction [[Streptozocin co-treated with Chlorpyrifos] results in increased secretion of IL6 protein] (PMID 31400774)
- Propolis inhibits the reaction [Streptozocin results in increased secretion of IL6 protein] (PMID 31400774)
- [Propolis co-treated with Chlorpyrifos] inhibits the reaction [Streptozocin results in decreased secretion of INS1 protein] (PMID 31400774)
- [Propolis co-treated with Streptozocin co-treated with Chlorpyrifos] results in decreased secretion of INS1 protein (PMID 31400774)
- [Propolis co-treated with Streptozocin] promotes the reaction [Chlorpyrifos results in decreased expression of INS1 protein] (PMID 31400774)
- [Propolis co-treated with Streptozocin] promotes the reaction [Chlorpyrifos results in decreased secretion of INS1 protein] (PMID 31400774)
- [Propolis co-treated with Streptozocin] results in decreased secretion of INS1 protein (PMID 31400774)
- Propolis inhibits the reaction [[Streptozocin co-treated with Chlorpyrifos] results in decreased secretion of INS1 protein] (PMID 31400774)
- Propolis inhibits the reaction [Streptozocin results in decreased secretion of INS1 protein] (PMID 31400774)
- Propolis inhibits the reaction [Doxorubicin results in decreased expression of LHB protein] (PMID 24593989)
- Propolis inhibits the reaction [Doxorubicin results in increased activity of MPO protein] (PMID 24593989)
- Chlorpyrifos inhibits the reaction [Propolis results in increased expression of PON1 mRNA] (PMID 31400774)
- Chlorpyrifos inhibits the reaction [Propolis results in increased expression of PON1 protein] (PMID 31400774)
- [Propolis co-treated with Chlorpyrifos co-treated with Streptozocin] results in decreased expression of PON1 mRNA (PMID 31400774)
- [Propolis co-treated with Chlorpyrifos co-treated with Streptozocin] results in decreased expression of PON1 protein (PMID 31400774)
- [Propolis co-treated with Chlorpyrifos] results in decreased expression of PON1 mRNA (PMID 31400774)
- [Propolis co-treated with Chlorpyrifos] results in decreased expression of PON1 protein (PMID 31400774)
- [Propolis co-treated with Streptozocin] results in decreased expression of PON1 protein (PMID 31400774)
- Propolis inhibits the reaction [Chlorpyrifos results in decreased expression of PON1 mRNA] (PMID 31400774)
- Propolis inhibits the reaction [Chlorpyrifos results in decreased expression of PON1 protein] (PMID 31400774)
- Propolis inhibits the reaction [[Streptozocin co-treated with Chlorpyrifos] results in decreased expression of PON1 mRNA] (PMID 31400774)
- Propolis inhibits the reaction [[Streptozocin co-treated with Chlorpyrifos] results in decreased expression of PON1 protein] (PMID 31400774)
- Propolis inhibits the reaction [Streptozocin results in decreased expression of PON1 mRNA] (PMID 31400774)
- Propolis inhibits the reaction [Streptozocin results in decreased expression of PON1 protein] (PMID 31400774)
- [Streptozocin co-treated with Chlorpyrifos] inhibits the reaction [Propolis results in increased expression of PON1 mRNA] (PMID 31400774)
- [Streptozocin co-treated with Chlorpyrifos] inhibits the reaction [Propolis results in increased expression of PON1 protein] (PMID 31400774)
- Streptozocin inhibits the reaction [Propolis results in increased expression of PON1 mRNA] (PMID 31400774)
- Streptozocin inhibits the reaction [Propolis results in increased expression of PON1 protein] (PMID 31400774)
- Propolis inhibits the reaction [Doxorubicin results in decreased expression of STAR mRNA] (PMID 24593989)
- Propolis inhibits the reaction [Doxorubicin results in increased expression of TNF protein] (PMID 24593989)
- Propolis inhibits the reaction [Valproic Acid results in increased expression of TNF protein] (PMID 18455911)
- Propolis inhibits the reaction [Valproic Acid results in decreased expression of TNFRSF11B protein] (PMID 18455911)
- Propolis inhibits the reaction [Valproic Acid results in increased expression of TNFSF11 protein] (PMID 18455911)
- [Butylhydroxybutylnitrosamine co-treated with Propolis analog] results in increased expression of TOP2A mRNA (PMID 26111810)
- Chlorpyrifos inhibits the reaction [Propolis results in decreased activity of XDH protein modified form] (PMID 31400774)
- Chlorpyrifos inhibits the reaction [Propolis results in decreased expression of XDH mRNA] (PMID 31400774)
- [Propolis co-treated with Chlorpyrifos co-treated with Streptozocin] results in increased activity of XDH protein modified form (PMID 31400774)
- [Propolis co-treated with Chlorpyrifos co-treated with Streptozocin] results in increased expression of XDH mRNA (PMID 31400774)
- Propolis inhibits the reaction [Chlorpyrifos results in increased activity of XDH protein modified form] (PMID 31400774)
- Propolis inhibits the reaction [Chlorpyrifos results in increased expression of XDH mRNA] (PMID 31400774)
- Propolis inhibits the reaction [[Streptozocin co-treated with Chlorpyrifos] results in increased activity of XDH protein modified form] (PMID 31400774)
- Propolis inhibits the reaction [[Streptozocin co-treated with Chlorpyrifos] results in increased expression of XDH mRNA] (PMID 31400774)
- Propolis inhibits the reaction [Streptozocin results in increased activity of XDH protein modified form] (PMID 31400774)
- Propolis inhibits the reaction [Streptozocin results in increased expression of XDH mRNA] (PMID 31400774)
- [Streptozocin co-treated with Chlorpyrifos] inhibits the reaction [Propolis results in decreased activity of XDH protein modified form] (PMID 31400774)
- [Streptozocin co-treated with Chlorpyrifos] inhibits the reaction [Propolis results in decreased expression of XDH mRNA] (PMID 31400774)
- Streptozocin inhibits the reaction [Propolis results in decreased activity of XDH protein modified form] (PMID 31400774)
- Streptozocin inhibits the reaction [Propolis results in decreased expression of XDH mRNA] (PMID 31400774)

Effects on cell and tissue processes:
- Propolis analog results in decreased cell population proliferation, in Hepatocytes, Cells, Cultured (PMID 25617483)
- Propolis analog results in increased cell population proliferation, in Urinary Bladder (PMID 26111810)
- Propolis inhibits the reaction [beryllium nitrate results in increased cholesterol biosynthetic process], in Liver (PMID 17429802)
- Propolis inhibits the reaction [beryllium nitrate results in increased cholesterol biosynthetic process], in Kidney (PMID 17429802)
- sodium-4,5-dihydroxy-1,3-benzene disulfonate promotes the reaction [Propolis inhibits the reaction [beryllium nitrate results in increased cholesterol biosynthetic process]], in Liver (PMID 17429802)
- sodium-4,5-dihydroxy-1,3-benzene disulfonate promotes the reaction [Propolis inhibits the reaction [beryllium nitrate results in increased cholesterol biosynthetic process]], in Kidney (PMID 17429802)
- [Propolis co-treated with Chlorpyrifos] inhibits the reaction [Streptozocin results in decreased cholesterol homeostasis], in Heart (PMID 31400774)
- [Propolis co-treated with Chlorpyrifos] inhibits the reaction [[Streptozocin results in decreased cholesterol homeostasis] which results in increased abundance of Cholesterol], in Heart (PMID 31400774)
- [Propolis co-treated with Streptozocin co-treated with Chlorpyrifos] results in decreased cholesterol homeostasis, in Plasma (PMID 31400774)
- [[Propolis co-treated with Streptozocin co-treated with Chlorpyrifos] results in decreased cholesterol homeostasis] which results in increased abundance of Cholesterol, in Plasma (PMID 31400774)
- Propolis inhibits the reaction [[Streptozocin co-treated with Chlorpyrifos] results in decreased cholesterol homeostasis], in Plasma (PMID 31400774)
- Propolis inhibits the reaction [[[Streptozocin co-treated with Chlorpyrifos] results in decreased cholesterol homeostasis] which results in increased abundance of Cholesterol], in Plasma (PMID 31400774)
- Propolis inhibits the reaction [Streptozocin results in decreased cholesterol homeostasis], in Plasma (PMID 31400774)
- Propolis inhibits the reaction [[Streptozocin results in decreased cholesterol homeostasis] which results in increased abundance of Cholesterol], in Plasma (PMID 31400774)
- [Propolis co-treated with Chlorpyrifos] inhibits the reaction [Streptozocin results in decreased glucose homeostasis], in Heart (PMID 31400774)
- [Propolis co-treated with Chlorpyrifos] inhibits the reaction [[Streptozocin results in decreased glucose homeostasis] which results in increased abundance of Blood Glucose], in Heart (PMID 31400774)
- [Propolis co-treated with Streptozocin co-treated with Chlorpyrifos] results in decreased glucose homeostasis, in Plasma (PMID 31400774)
- [[Propolis co-treated with Streptozocin co-treated with Chlorpyrifos] results in decreased glucose homeostasis] which results in increased abundance of Blood Glucose, in Plasma (PMID 31400774)
- [Propolis co-treated with Streptozocin] results in decreased glucose homeostasis, in Plasma (PMID 31400774)
- [[Propolis co-treated with Streptozocin] results in decreased glucose homeostasis] which results in increased abundance of Blood Glucose, in Plasma (PMID 31400774)
- Propolis inhibits the reaction [[Streptozocin co-treated with Chlorpyrifos] results in decreased glucose homeostasis], in Plasma (PMID 31400774)
- Propolis inhibits the reaction [[[Streptozocin co-treated with Chlorpyrifos] results in decreased glucose homeostasis] which results in increased abundance of Blood Glucose], in Plasma (PMID 31400774)
- Propolis inhibits the reaction [Streptozocin results in decreased glucose homeostasis], in Plasma (PMID 31400774)
- Propolis inhibits the reaction [[Streptozocin results in decreased glucose homeostasis] which results in increased abundance of Blood Glucose], in Plasma (PMID 31400774)
- [sodium-4,5-dihydroxy-1,3-benzene disulfonate co-treated with Propolis] inhibits the reaction [beryllium nitrate results in decreased glutathione biosynthetic process], in Liver (PMID 17429802)
- [sodium-4,5-dihydroxy-1,3-benzene disulfonate co-treated with Propolis] inhibits the reaction [beryllium nitrate results in decreased glutathione biosynthetic process], in Kidney (PMID 17429802)
- Propolis inhibits the reaction [cobaltous chloride affects glutathione metabolic process], in Kidney (PMID 21507616)
- Propolis inhibits the reaction [[cobaltous chloride affects glutathione metabolic process] which results in decreased abundance of Glutathione], in Kidney (PMID 21507616)
- Propolis inhibits the reaction [beryllium nitrate results in decreased glycogen biosynthetic process], in Kidney (PMID 17429802)
- [sodium-4,5-dihydroxy-1,3-benzene disulfonate co-treated with Propolis] inhibits the reaction [beryllium nitrate results in decreased glycogen biosynthetic process], in Kidney (PMID 17429802)
- [sodium-4,5-dihydroxy-1,3-benzene disulfonate co-treated with Propolis] inhibits the reaction [beryllium nitrate results in decreased glycogen biosynthetic process], in Liver (PMID 17429802)
- Propolis inhibits the reaction [beryllium nitrate results in increased L-aspartate:2-oxoglutarate aminotransferase activity], in Blood (PMID 17429802)
- sodium-4,5-dihydroxy-1,3-benzene disulfonate promotes the reaction [Propolis inhibits the reaction [beryllium nitrate results in increased L-aspartate:2-oxoglutarate aminotransferase activity]], in Blood (PMID 17429802)
- Propolis inhibits the reaction [beryllium nitrate results in increased lipid catabolic process], in Liver (PMID 17429802)
- Propolis inhibits the reaction [beryllium nitrate results in increased lipid catabolic process], in Kidney (PMID 17429802)
- sodium-4,5-dihydroxy-1,3-benzene disulfonate promotes the reaction [Propolis inhibits the reaction [beryllium nitrate results in increased lipid catabolic process]], in Liver (PMID 17429802)
- sodium-4,5-dihydroxy-1,3-benzene disulfonate promotes the reaction [Propolis inhibits the reaction [beryllium nitrate results in increased lipid catabolic process]], in Kidney (PMID 17429802)
- Propolis inhibits the reaction [cobaltous chloride results in increased lipid oxidation], in Kidney (PMID 21507616)
- Propolis inhibits the reaction [[cobaltous chloride results in increased lipid oxidation] which results in increased abundance of Malondialdehyde], in Kidney (PMID 21507616)
- [Propolis co-treated with Chlorpyrifos] inhibits the reaction [Streptozocin results in increased plasma lipoprotein particle assembly], in Plasma (PMID 31400774)
- [Propolis co-treated with Streptozocin co-treated with Chlorpyrifos] results in increased plasma lipoprotein particle assembly, in Plasma (PMID 31400774)
- Propolis inhibits the reaction [[Streptozocin co-treated with Chlorpyrifos] results in increased plasma lipoprotein particle assembly], in Plasma (PMID 31400774)
- Propolis inhibits the reaction [Streptozocin results in increased plasma lipoprotein particle assembly], in Plasma (PMID 31400774)
- Fulvestrant inhibits the reaction [Propolis results in increased positive regulation of cell population proliferation], in Mammary Glands, Animal, Epithelium (PMID 25786527)
- Propolis results in increased positive regulation of cell population proliferation, in Mammary Glands, Animal, Epithelium (PMID 25786527)
- Chlorpyrifos promotes the reaction [[Propolis co-treated with Streptozocin] results in increased positive regulation of cytolysis], in Heart (PMID 31400774)
- [Propolis co-treated with Chlorpyrifos] inhibits the reaction [Streptozocin results in increased positive regulation of cytolysis], in Heart (PMID 31400774)
- [Propolis co-treated with Streptozocin co-treated with Chlorpyrifos] results in increased positive regulation of cytolysis, in Heart (PMID 31400774)
- Propolis inhibits the reaction [[Streptozocin co-treated with Chlorpyrifos] results in increased positive regulation of cytolysis], in Heart (PMID 31400774)
- Propolis inhibits the reaction [Streptozocin results in increased positive regulation of cytolysis], in Heart (PMID 31400774)
- [Streptozocin co-treated with Propolis] results in increased positive regulation of cytolysis, in Heart (PMID 31400774)
- Propolis inhibits the reaction [cobaltous chloride results in decreased positive regulation of glutathione peroxidase activity], in Kidney (PMID 21507616)
- Fulvestrant inhibits the reaction [Propolis results in increased positive regulation of organ growth], in Uterus (PMID 25786527)
- Propolis results in increased positive regulation of organ growth, in Uterus (PMID 25786527)
- [Propolis co-treated with Chlorpyrifos] results in increased positive regulation of superoxide dismutase activity, in Heart (PMID 31400774)
- [Propolis co-treated with Streptozocin co-treated with Chlorpyrifos] results in increased positive regulation of superoxide dismutase activity, in Heart (PMID 31400774)
- [Propolis co-treated with Streptozocin] promotes the reaction [Chlorpyrifos results in increased positive regulation of superoxide dismutase activity], in Heart (PMID 31400774)
- Propolis inhibits the reaction [cobaltous chloride results in decreased positive regulation of superoxide dismutase activity], in Kidney (PMID 21507616)
- Propolis inhibits the reaction [[Streptozocin co-treated with Chlorpyrifos] results in increased positive regulation of superoxide dismutase activity], in Heart (PMID 31400774)
- Propolis inhibits the reaction [Streptozocin results in increased positive regulation of superoxide dismutase activity], in Heart (PMID 31400774)
- [Streptozocin co-treated with Propolis] results in increased positive regulation of superoxide dismutase activity, in Heart (PMID 31400774)
- Streptozocin promotes the reaction [[Propolis co-treated with Chlorpyrifos] results in increased positive regulation of superoxide dismutase activity], in Heart (PMID 31400774)
- Propolis inhibits the reaction [[Streptozocin co-treated with Chlorpyrifos] results in increased protein oxidation], in Heart (PMID 31400774)
- Propolis analog affects regulation of mitochondrial membrane potential, in Hepatocytes, Mitochondria, Cells, Cultured (PMID 25617483)
- [Propolis co-treated with Streptozocin] affects response to oxidative stress, in Heart (PMID 31400774)
- [[Propolis co-treated with Streptozocin] affects response to oxidative stress] which results in decreased abundance of Sulfhydryl Compounds, in Heart (PMID 31400774)
- [Propolis co-treated with Streptozocin co-treated with Chlorpyrifos] affects response to oxidative stress, in Heart (PMID 31400774)
- [[Propolis co-treated with Streptozocin co-treated with Chlorpyrifos] affects response to oxidative stress] which results in decreased abundance of Sulfhydryl Compounds, in Heart (PMID 31400774)
- Propolis inhibits the reaction [Doxorubicin results in decreased spermatogenesis], in Testis (PMID 24593989)
- Propolis inhibits the reaction [Doxorubicin results in decreased steroid biosynthetic process], in Testis (PMID 24593989)
- Propolis inhibits the reaction [beryllium nitrate results in increased triglyceride biosynthetic process], in Liver (PMID 17429802)
- Propolis inhibits the reaction [beryllium nitrate results in increased triglyceride biosynthetic process], in Kidney (PMID 17429802)
- sodium-4,5-dihydroxy-1,3-benzene disulfonate promotes the reaction [Propolis inhibits the reaction [beryllium nitrate results in increased triglyceride biosynthetic process]], in Liver (PMID 17429802)
- sodium-4,5-dihydroxy-1,3-benzene disulfonate promotes the reaction [Propolis inhibits the reaction [beryllium nitrate results in increased triglyceride biosynthetic process]], in Kidney (PMID 17429802)
- [Propolis co-treated with Streptozocin co-treated with Chlorpyrifos] results in decreased triglyceride homeostasis, in Plasma (PMID 31400774)
- [[Propolis co-treated with Streptozocin co-treated with Chlorpyrifos] results in decreased triglyceride homeostasis] which results in increased abundance of Triglycerides, in Plasma (PMID 31400774)
- [Propolis co-treated with Streptozocin] results in decreased triglyceride homeostasis, in Plasma (PMID 31400774)
- [[Propolis co-treated with Streptozocin] results in decreased triglyceride homeostasis] which results in increased abundance of Triglycerides, in Plasma (PMID 31400774)
- Propolis inhibits the reaction [[Streptozocin co-treated with Chlorpyrifos] results in decreased triglyceride homeostasis], in Plasma (PMID 31400774)
- Propolis inhibits the reaction [[[Streptozocin co-treated with Chlorpyrifos] results in decreased triglyceride homeostasis] which results in increased abundance of Triglycerides], in Plasma (PMID 31400774)
- Fulvestrant inhibits the reaction [Propolis results in increased uterine epithelium development], in Uterus (PMID 25786527)
- Propolis results in increased uterine epithelium development, in Uterus (PMID 25786527)
